A biochemical reaction

## Equation
CMP-N-acetylneuraminate + beta-D-Galactosyl-1,4-N-acetyl-D-glucosaminyl-glycoprotein <=> CMP + alpha-N-Acetylneuraminyl-2,6-beta-D-galactosyl-1,4-N-acetyl-D-glucosaminyl-glycoprotein

## Compounds
- CMP (C00055, C9H14N3O8P)
- CMP-N-acetylneuraminate (C00128, C20H31N4O16P)
- beta-D-Galactosyl-1,4-N-acetyl-D-glucosaminyl-glycoprotein (C04791, C14H24NO11R)
- alpha-N-Acetylneuraminyl-2,6-beta-D-galactosyl-1,4-N-acetyl-D-glucosaminyl-glycoprotein (C11377, C25H41N2O19R)

## Substrate-product pairs
- CMP / CMP-N-acetylneuraminate (RC00009)
- beta-D-Galactosyl-1,4-N-acetyl-D-glucosaminyl-glycoprotein / alpha-N-Acetylneuraminyl-2,6-beta-D-galactosyl-1,4-N-acetyl-D-glucosaminyl-glycoprotein (RC00247)

The reaction described above: CMP-N-acetylneuraminate:beta-D-galactosyl-1,4-N-acetyl-beta-D-glucosamine alpha-2,6-N-acetylneuraminyltransferase
KEGG reaction R05580

## Enzymes
- 2.4.99.2 Transferred to (EC 2.4.3.1)
